Pathway figure: Monoaminergic modulation of aggression circuitry
Paper: Monoamine-Sensitive Developmental Periods Impacting Adult Emotional and Cognitive Behaviors. Deepika Suri, et al. Neuropsychopharmacology. 2015 Jan;40(1):88-112. PMC4262911, F3

Caption: Monoaminergic modulation of aggression circuitry. The central VMHvl–PAG aggression pathway is most prominently controlled by the lateral septum (LS), the amygdala (AMY), and mPFC/OFC (a, central part). This aggression circuit in turn is modulated by 5-HT and DA signaling (a, lateral part). Red indicates aggression promoting circuit elements and green indicates aggression ameliorating circuit elements, as revealed through local lesioning, inhibition, and/or stimulation studies. The dark colors for VMHvl and LS indicate the high severity of behavioral consequences elicited by stimulation of the VMHvl (also known as the ‘hypothalamic attack area’) and septal lesioning (eliciting ‘septal rage’). (b) Summary of studies giving insight into the role of local 5-HT and DA signaling in modulating aggressive behavior. AH, anterior hypothalamic nucleus; DA, dopamine; MS, medial septum; PAGdl, dorsolateral periaqueductal grey; 5-HT, serotonin.
